Integrative Analysis of Transcriptional Regulatory Network and Copy Number Variation in Intrahepatic Cholangiocarcinoma
Integrative Analysis of Transcriptional Regulatory Network and Copy Number Variation in Intrahepatic Cholangiocarcinoma. Ling Li, et al. PLoS One. 2014;9(6):e98653. PMC4045758, F4

(A). Integrated network of CNV-ICC-TRN and KEGG signaling pathways. Triangle represents TF, circle represents gene and rectangle represents signaling pathway; red color means gene inside CNV region, green color means gene outside CNV region. (B) Integrative analysis in MAPK signaling pathway. (C) Integrative analysis in Wnt signaling pathway. (D) Integrative analysis in TGF-β signaling pathway. In figure B, C, D, red edges are from CNV-ICC-TRN, and off-white edges are from signaling pathways.

Candidate Homo sapiens genes, from OCR of the figure and alias matching: SFTPB, RASGRF1, RASGRF2
